MAPK3 (part 1 of 2)
Organism: Homo sapiens
Modification: phosphorylation
Protein name: Mitogen-activated protein kinase 3

Substrates and sites (the sources may list a subunit or partner of the modifying enzyme):
ABI1: Ser183 [HPRD, PhosphoSite]; Ser216 [HPRD, PhosphoSite]; Ser225 [HPRD, PhosphoSite, SIGNOR, phosphoELM; PMID 21419341]; Thr265 [PhosphoSite]; Ser267 [PhosphoSite]; Ser392 [PhosphoSite]; Thr394 [PhosphoSite]; Ser410 [PhosphoSite]
ADAM17: Thr735 [KEA, PhosphoNetworks, PhosphoSite, REACH, RLIMS-P, SIGNOR, Sparser, phosphoELM; PMID 12058067, 18187448, 21570469]
ALOX5: Ser272 [SIGNOR; PMID 12670876]; Ser664 [SIGNOR; PMID 12670876]
AMPH: Ser293 [SIGNOR; PMID 15262992]; Ser295 [SIGNOR; PMID 15262992]
APBB1: Ser175 [SIGNOR; PMID 14697653]; Ser287 [SIGNOR; PMID 14697653]; Ser347 [SIGNOR; PMID 14697653]; Thr709 [SIGNOR; PMID 14697653]
AR: Ser516 [HPRD, PhosphoSite, phosphoELM]; Ser651 [HPRD, PhosphoSite, phosphoELM]
ARHGAP26: Ser685 [SIGNOR; PMID 9525907]
ARHGEF2: Thr678 [KEA, PhosphoSite; PMID 18211802]; Thr679 [HPRD, PhosphoSite, REACH, SIGNOR; PMID 18211802, 28096473]; Ser959 [PhosphoSite]
ARRB1: Ser404 [HPRD, KEA; PMID 17322306, 18767875, 19413330, 19651622, 20068231, 10347142, 9388255]; Ser412 [HPRD, KEA, PhosphoSite, REACH, SIGNOR, Sparser, phosphoELM; PMID 17322306, 18767875, 19413330, 19651622, 20068231, 10347142, 9388255, 15456867, 19153083]
ARRB2: Ser14 [PhosphoSite]; Thr276 [PhosphoSite]
ATF2: Thr69 [HPRD, PhosphoSite, Reactome, SIGNOR, phosphoELM; PMID 12110590, 20068231]; Thr71 [HPRD, NCI-PID, PhosphoSite, REACH, Reactome, SIGNOR, phosphoELM; PMID 10777545, 12110590, 15192015, 15304344, 19647037, 20068231]
BAD: Ser75 [BEL-Large-Corpus, NCI-PID, PhosphoSite; PMID 10597268, 12566304]
BAG3: Thr285 [PhosphoSite]; Ser289 [PhosphoSite]; Ser377 [PhosphoSite, SIGNOR; PMID 34215846]
BANP: Thr337 [PhosphoSite]; Thr352 [PhosphoSite]
BAZ1B: Ser158 [HPRD, PhosphoSite, SIGNOR, phosphoELM; PMID 19776015]
BCL2: Thr56 [HPRD, PhosphoSite, SIGNOR, phosphoELM; PMID 10669763]; Thr69 [HPRD, PhosphoSite, REACH, phosphoELM; PMID 21785723]; Ser70 [HPRD, PhosphoSite, REACH, SIGNOR, phosphoELM; PMID 10669763, 10677502, 21785723]; Thr74 [HPRD, PhosphoSite, SIGNOR, phosphoELM; PMID 10669763]; Ser87 [HPRD, PhosphoSite, phosphoELM]
BCL2L11: Ser69 [BEL-Large-Corpus, HPRD, KEA, PhosphoSite, REACH, SIGNOR, Sparser, phosphoELM; PMID 12818176, 14555991, 15486195, 15212693, 19150432, 28474232]
BCL6: Ser333 [PhosphoSite, SIGNOR; PMID 9649500]; Ser343 [PhosphoSite, SIGNOR; PMID 9649500]
BLVRA: Ser230 [HPRD, PhosphoSite, phosphoELM]
BRAF: Ser151 [NCI-PID, PhosphoSite, Reactome, SIGNOR; PMID 14654779, 15664191, 19541618, 19933846, 21478863]; Thr401 [HPRD, NCI-PID, PhosphoSite, Reactome, phosphoELM; PMID 14654779, 15664191, 19541618, 19933846]; Thr753 [KEA, NCI-PID, PhosphoSite, Reactome, SIGNOR; PMID 16508002, 14654779, 15664191, 19541618, 19933846, 8621729]
BTG2: Ser147 [dbPTM; PMID 15788397]
CAD: Thr456 [HPRD, KEA, PhosphoNetworks, PhosphoSite, SIGNOR, phosphoELM; PMID 12438317, 15890648]
CALD1: Ser528 [KEA; PMID 10514499, 1601129]; Ser534 [KEA, PhosphoSite; PMID 10514499, 1601129]; Ser554 [KEA; PMID 10514499, 1601129]; Ser560 [KEA; PMID 10514499, 1601129]; Ser759 [HPRD, PhosphoNetworks, PhosphoSite, SIGNOR, phosphoELM; PMID 10514499, 11983427]; Ser789 [HPRD, KEA, PhosphoNetworks, PhosphoSite, SIGNOR, phosphoELM; PMID 10514499, 1601129]
CANX: Ser564 [dbPTM; PMID 17081983, 18088087, 18318008, 18669648, 19007248, 19369195, 19690332]; Ser583 [HPRD, PhosphoSite, REACH, RLIMS-P, Sparser, phosphoELM; PMID 19815548, 20430008, 21646389, 23891857]
CAPN2: Ser50 [KEA, NCI-PID, PhosphoSite, SIGNOR, phosphoELM; PMID 14993287, 10644690, 11319218]
CASP8: Ser387 [PhosphoSite, SIGNOR; PMID 24342355]; Ser446 [PhosphoSite]
CASP9: Thr125 [HPRD, KEA, PhosphoNetworks, PhosphoSite, REACH, SIGNOR, phosphoELM; PMID 12792650, 18669648, 17466630, 29416675]
CCDC6: Ser244 [HPRD, KEA, PhosphoSite, SIGNOR, phosphoELM; PMID 14712216, 15144186, 15302935, 16964243, 17287340, 18212344, 18669648, 18691976, 19413330, 19415658, 19651622, 19664994, 19664995, 20068231, 20166139, 17081983]
CCNB1: Ser126 [HPRD, PhosphoSite, phosphoELM]; Ser128 [HPRD, PhosphoSite, phosphoELM]
CDCA5: Ser79 [HPRD, PhosphoSite, phosphoELM]; Ser209 [HPRD, PhosphoSite, phosphoELM]
CDK2: Thr160 [HPRD, PhosphoSite, phosphoELM]
CDKN1A: Thr57 [HPRD, PhosphoSite, phosphoELM]; Ser98 [PhosphoSite]; Ser130 [HPRD, PhosphoSite, REACH, phosphoELM; PMID 28368408]
CDKN1B: Thr187 [HPRD, PhosphoSite, SIGNOR, phosphoELM; PMID 10931950]
CEBPA: Ser21 [KEA, PhosphoSite, SIGNOR, phosphoELM; PMID 14701740]
CEBPB: Thr235 [BEL-Large-Corpus, HPRD, KEA, NCI-PID, PhosphoNetworks, PhosphoSite, SIGNOR, phosphoELM; PMID 12213825, 16009338, 8384717, 10995751, 12048245, 15212693, 15878863, 19327116]
CEBPE: Thr74 [PhosphoSite, phosphoELM]
CIC: Ser1389 [PhosphoSite]; Ser1409 [HPRD, PhosphoSite, SIGNOR, phosphoELM; PMID 21087211]
CIITA: Ser280 [PhosphoSite, SIGNOR; PMID 17095509]; Ser288 [PhosphoSite, SIGNOR; PMID 18245089]
CREBBP: Ser93 [PhosphoSite]
CREM: Ser277 [PhosphoSite]
CRTC3: Ser391 [PhosphoSite]
CRYAB: Ser45 [KEA; PMID 16928191]
CTNND1: Thr308 [PhosphoSite]; Thr310 [PhosphoSite]; Thr906 [PhosphoSite, SIGNOR; PMID 32010791]
CTTN: Ser368 [HPRD, PhosphoNetworks, PhosphoSite, phosphoELM]; Ser381 [HPRD, PhosphoNetworks, PhosphoSite, phosphoELM]; Ser405 [KEA, PhosphoSite, SIGNOR, phosphoELM; PMID 10537323, 15144186, 17081983, 18088087, 20444238, 21079800]; Ser418 [KEA, PhosphoSite, SIGNOR, phosphoELM; PMID 10537323, 16964243, 17081983, 18088087, 20444238, 21079800]
DAPK1: Ser734 [PhosphoSite]
DEPTOR: Ser235 [SIGNOR; PMID 35216969]
DHPS: Ser233 [PhosphoSite]
DNM1L: Ser616 [PhosphoSite, REACH; PMID 26858267, 27332042]
DUSP1: Ser296 [PhosphoNetworks, SIGNOR; PMID 16286470]; Ser323 [SIGNOR; PMID 16286470]; Ser359 [PhosphoNetworks, PhosphoSite, SIGNOR, Sparser; PMID 10617468, 24253595]; Ser364 [BEL-Large-Corpus, HPRD, KEA, PhosphoNetworks, PhosphoSite, SIGNOR, Sparser, phosphoELM; PMID 10617468, 24253595]
DUSP4: Ser386 [PhosphoSite]; Ser391 [PhosphoSite]
DUSP5: Thr321 [PhosphoSite]; Ser346 [PhosphoSite]; Ser376 [PhosphoSite]
DUSP6: Ser159 [HPRD, KEA, PhosphoNetworks, PhosphoSite, SIGNOR, phosphoELM; PMID 15632084]; Ser174 [PhosphoSite]; Ser197 [HPRD, KEA, PhosphoNetworks, PhosphoSite, SIGNOR; PMID 15632084]; Ser300 [PhosphoSite]
E2F4: Ser244 [PhosphoSite]; Ser384 [PhosphoSite]
EGFR: Thr693 [HPRD, KEA, PhosphoSite, SIGNOR, phosphoELM; PMID 15302935, 15901825, 1651323, 17081983, 17192257, 17570479, 1939237, 2115882, 2543683, 3138233, 91332050, 1651322]
EIF4EBP1: Ser65 [HPRD, PhosphoSite, REACH, phosphoELM; PMID 11553333]
EIF4G1: Ser1232 [PhosphoSite]
ELK1: Ser324 [NCI-PID, PhosphoNetworks, SIGNOR; PMID 7889942]; Thr336 [NCI-PID, PhosphoNetworks, SIGNOR; PMID 7889942]; Ser383 [BEL-Large-Corpus, HPRD, KEA, NCI-PID, PhosphoNetworks, PhosphoSite, SIGNOR, phosphoELM; PMID 11145955, 11309409, 12665513, 12947314, 15782123, 8262053, 8548291, 8887554, 9130707, 10716983, 15014501, 15212693, 18334532, 7889942, 8007980, 8386592, 8477450, 9927426]; Ser389 [BEL-Large-Corpus, HPRD, KEA, NCI-PID, PhosphoNetworks, PhosphoSite, SIGNOR, phosphoELM; PMID 11145955, 8262053, 8548291, 9130707, 10716983, 15014501, 15212693, 18334532, 7889942, 8007980, 8386592, 8477450, 9927426]; Ser422 [NCI-PID, PhosphoNetworks, SIGNOR; PMID 7889942]
ELK4: Ser381 [PhosphoSite]; Ser387 [PhosphoSite]
EP300: Ser1038 [PhosphoSite]; Ser2039 [PhosphoSite]
EPAS1: Ser484 [SIGNOR; PMID 35191554]; Ser672 [PhosphoSite]
EPS8: Ser625 [SIGNOR; PMID 19564905]
ERBB2: Thr701 [PhosphoSite]
ERBB4: Thr699 [PhosphoSite, SIGNOR; PMID 31053301]; Ser1051 [PhosphoSite, SIGNOR; PMID 31053301]
ESR1: Ser104 [HPRD, PhosphoSite, SIGNOR, phosphoELM; PMID 17615152, 18372406]; Ser106 [HPRD, PhosphoNetworks, PhosphoSite, SIGNOR, phosphoELM; PMID 17615152, 18372406]; Ser118 [BEL-Large-Corpus, HPRD, KEA, PhosphoNetworks, PhosphoSite, SIGNOR, phosphoELM; PMID 10949034, 12093745, 12118371, 15059947, 15461668, 15528270, 16076840, 7491495, 7838153, 9528769, 14680484, 15212693, 17615152]; Thr311 [HPRD, PhosphoSite, phosphoELM]
ETS1: Thr38 [HPRD, KEA, NCI-PID, SIGNOR; PMID 11948414, 12048211, 8761310]; Thr82 [HPRD, PhosphoSite, phosphoELM]
ETS2: Thr72 [KEA; PMID 11027273, 9710599]
ETV6: Ser213 [HPRD, KEA, PhosphoNetworks, PhosphoSite, SIGNOR, phosphoELM; PMID 15060146]; Ser257 [KEA, PhosphoNetworks, PhosphoSite, SIGNOR, phosphoELM; PMID 15060146]
EWSR1: Thr79 [PhosphoSite, SIGNOR; PMID 19076070]
EXOC7: Ser250 [HPRD, PhosphoSite, phosphoELM]
FBXW7: Thr205 [PhosphoSite]
FGFR1: Ser777 [PhosphoSite, REACH, SIGNOR, Sparser; PMID 23405013, 27342992]; Ser808 [PhosphoSite]
FGFR2: Ser780 [PhosphoSite]
FHOD1: Ser498 [PhosphoSite]
FOS: Thr232 [HPRD, KEA, NCI-PID, PhosphoSite, SIGNOR, phosphoELM; PMID 7816602, 12972619]; Thr325 [BEL-Large-Corpus, HPRD, KEA, NCI-PID, PhosphoNetworks, PhosphoSite, SIGNOR, dbPTM, phosphoELM; PMID 12134156, 12972619, 16055710]; Thr331 [BEL-Large-Corpus, HPRD, KEA, NCI-PID, PhosphoNetworks, PhosphoSite, SIGNOR, dbPTM, phosphoELM; PMID 12134156, 12972619, 16055710]; Ser362 [SIGNOR; PMID 16055710]; Ser374 [HPRD, KEA, NCI-PID, PhosphoNetworks, PhosphoSite, SIGNOR, dbPTM, phosphoELM; PMID 18452278, 20068231, 8248197, 12134156, 12972619, 7588633]
FOSL2: Ser320 [PhosphoSite]; Thr322 [PhosphoSite]
FOXO3: Ser12 [PhosphoSite]; Ser294 [PhosphoSite, SIGNOR; PMID 19282669]; Ser344 [PhosphoSite, SIGNOR; PMID 19282669]; Ser425 [PhosphoSite, SIGNOR; PMID 19282669]
GAB1: Thr312 [HPRD, KEA, PhosphoSite, SIGNOR; PMID 15379552]; Ser381 [HPRD, KEA, PhosphoSite, SIGNOR; PMID 15379552]; Ser454 [HPRD, KEA, PhosphoSite, SIGNOR; PMID 15379552]; Thr476 [HPRD, KEA, PhosphoSite, SIGNOR, phosphoELM; PMID 15379552]; Ser551 [HPRD, KEA, SIGNOR; PMID 15379552]; Ser567 [HPRD, KEA, SIGNOR; PMID 15379552]; Ser581 [HPRD, KEA, PhosphoSite; PMID 15379552]; Ser597 [HPRD, KEA; PMID 15379552]
GAB2: Ser585 [KEA; PMID 15356145]; Ser623 [HPRD, KEA, PhosphoNetworks, PhosphoSite, SIGNOR, phosphoELM; PMID 15356145]
GABBR1: Ser868 [SIGNOR; PMID 37686242]; Thr873 [SIGNOR; PMID 37686242]
GAP43: Ser151 [KEA; PMID 8077193]
GATA6: Ser266 [HPRD, PhosphoSite, phosphoELM]
GJA1: Ser255 [HPRD, KEA, PhosphoSite, SIGNOR, phosphoELM; PMID 12637502, 19664994, 8631994, 9535909, 15605363]; Ser279 [HPRD, KEA, PhosphoSite, SIGNOR, phosphoELM; PMID 12637502, 8631994, 9535905, 15605363, 9535909]; Ser282 [HPRD, KEA, PhosphoSite, SIGNOR, phosphoELM; PMID 8631994, 9535905, 12637502, 15605363, 9535909]
GLE1: Ser88 [PhosphoSite]; Ser92 [PhosphoSite]; Ser93 [PhosphoSite]; Ser99 [PhosphoSite]; Thr102 [PhosphoSite]
GLRA1: Ser408 [PhosphoSite]
GORASP2: Thr222 [HPRD, PhosphoSite, phosphoELM]; Thr225 [HPRD, PhosphoSite, phosphoELM]
GRB10: Ser92 [KEA; PMID 15952796]; Ser150 [HPRD, KEA, PhosphoNetworks, PhosphoSite, SIGNOR, phosphoELM; PMID 15952796]; Ser418 [HPRD, KEA, PhosphoNetworks, PhosphoSite, SIGNOR, dbPTM, phosphoELM; PMID 15952796, 18669648, 20068231, 18220336]; Ser430 [KEA; PMID 15952796]; Ser476 [HPRD, KEA, PhosphoNetworks, PhosphoSite, SIGNOR, phosphoELM; PMID 15952796]
GRHL1: Ser76 [PhosphoSite]
GRK2: Ser670 [HPRD, KEA, PhosphoSite, REACH, RLIMS-P, SIGNOR, Sparser, phosphoELM; PMID 10574913, 10727525, 18088087, 18767875, 19651622, 23772028]
GSK3B: Ser9 [SIGNOR; PMID 28646232]; Thr43 [KEA, PhosphoNetworks, PhosphoSite, SIGNOR, phosphoELM; PMID 16039586]
GTF2I: Ser627 [PhosphoSite]; Ser633 [PhosphoSite]; Ser668 [HPRD, PhosphoSite, SIGNOR; PMID 10648599]; Ser674 [HPRD, PhosphoSite, SIGNOR; PMID 10648599]
H3-3B: Ser29 [KEA, SIGNOR; PMID 11278789, 12917630, 15994958]
H3C3: Ser29 [HPRD, phosphoELM]
HDAC6: Thr1031 [PhosphoSite, SIGNOR, Sparser; PMID 24089523, 30875794]; Ser1035 [PhosphoSite, SIGNOR, Sparser; PMID 24089523, 30875794]
HIF1A: Ser641 [REACH, SIGNOR; PMID 18519666, 24099156]; Ser643 [REACH, SIGNOR; PMID 18519666, 24099156]
HNF4A: Ser95 [PhosphoSite]; Ser138 [PhosphoSite]; Thr139 [PhosphoSite]; Ser142 [PhosphoSite]; Ser143 [PhosphoSite]; Ser147 [PhosphoSite]; Ser148 [PhosphoSite]; Ser151 [PhosphoSite]; Thr166 [PhosphoSite]; Ser167 [PhosphoSite]; Ser262 [PhosphoSite]; Ser265 [PhosphoSite]; Ser313 [PhosphoSite]; Ser461 [PhosphoSite]; Thr467 [PhosphoSite]; Thr469 [PhosphoSite]
HNRNPK: Ser284 [HPRD, PhosphoNetworks, PhosphoSite, SIGNOR, phosphoELM; PMID 11231586, 16564677, 11259409]; Ser353 [HPRD, KEA, PhosphoNetworks, PhosphoSite, phosphoELM; PMID 11231586, 11259409]
HSF1: Ser307 [HPRD, KEA, PhosphoSite, REACH, RLIMS-P, SIGNOR, Sparser, phosphoELM; PMID 18212344, 18669648, 19413330, 19651622, 19664994, 20068231, 20166139, 8940068, 15302935, 17081983, 12917326, 22172248, 28890254]; Ser326 [PhosphoSite]
HSF4: Ser298 [PhosphoSite]
HSPB8: Ser24 [HPRD, PhosphoSite, RLIMS-P, phosphoELM; PMID 21526341]; Ser27 [BEL-Large-Corpus, HPRD, KEA, PhosphoSite, SIGNOR, phosphoELM; PMID 11342557, 18212344, 22721717]; Thr87 [BEL-Large-Corpus, HPRD, KEA, PhosphoNetworks, PhosphoSite, SIGNOR, phosphoELM; PMID 11342557, 20068231, 17570479, 22721717]
IL16: Ser144 [KEA, phosphoELM; PMID 14768064]; Ser845 [PhosphoSite, SIGNOR, phosphoELM; PMID 14768064]
IL2RB: Thr476 [PhosphoSite]
ILKAP: Thr315 [KEA; PMID 15206906]; Thr333 [KEA; PMID 15206906]
IRS1: Ser312 [KEA, PhosphoNetworks; PMID 15613682]; Ser616 [BEL-Large-Corpus, HPRD, KEA, PhosphoNetworks, PhosphoSite, SIGNOR, phosphoELM; PMID 14769130, 15001544, 16131083, 8626671, 15212693]; Ser636 [PhosphoNetworks, SIGNOR; PMID 12510059]
IRX2: Ser317 [SIGNOR; PMID 15133517]; Ser325 [SIGNOR; PMID 15133517]
ISX: Ser183 [PhosphoSite, REACH, Sparser; PMID 34265398]
ITGB4: Ser1356 [PhosphoSite, phosphoELM]
JAK2: Ser523 [KEA, SIGNOR; PMID 16705160, 16705159]
JUN: Ser63 [NCI-PID, PhosphoSite, REACH, RLIMS-P, SIGNOR; PMID 12169099, 12881422, 22606284]; Ser73 [NCI-PID, PhosphoSite, REACH, SIGNOR; PMID 12169099, 12881422, 22606284]
JUND: Ser100 [SIGNOR; PMID 22327296]
KARS1: Ser207 [PhosphoSite, SIGNOR; PMID 19524539]; Ser235 [PhosphoSite]
KLC1: Ser460 [SIGNOR; PMID 21385839]
KRT8: Ser74 [HPRD, KEA, PhosphoNetworks; PMID 11781324, 11788583, 18691976, 19007248, 9211903, 15972820]; Ser102 [HPRD, PhosphoSite, phosphoELM]; Ser432 [BEL-Large-Corpus, HPRD, KEA, PhosphoNetworks, PhosphoSite, SIGNOR, phosphoELM; PMID 11788583, 18669648, 9054461, 9524113, 97207326, 15212693, 16554440, 22344252]; Ser460 [HPRD, PhosphoSite, phosphoELM]
LAT: Thr155 [PhosphoSite]; Thr184 [SIGNOR; PMID 15192708]; Thr191 [PhosphoSite]
LCK: Ser42 [HPRD, KEA, PhosphoSite, phosphoELM; PMID 8226850, 8506364]; Ser59 [HPRD, KEA, PhosphoNetworks, PhosphoSite, SIGNOR, phosphoELM; PMID 8506364, 8618896]
LIFR: Ser1044 [HPRD, KEA, PhosphoNetworks, PhosphoSite, SIGNOR, phosphoELM; PMID 7777512]
LIMA1: Ser362 [PhosphoSite]; Ser374 [PhosphoSite]; Ser604 [PhosphoSite]
LIN28A: Ser200 [PhosphoSite, SIGNOR; PMID 28179426]
LIPE: Thr891 [HPRD, KEA, SIGNOR; PMID 11581251]
LRP6: Ser1490 [PhosphoSite]; Thr1572 [PhosphoSite]
LYL1: Ser36 [PhosphoSite]
MAFG: Ser124 [PhosphoSite, REACH, Sparser; PMID 25219500, 28533659]
MAGEA11: Ser174 [PhosphoSite, SIGNOR; PMID 19828458]
MAP2K1: Thr286 [PhosphoSite]; Thr292 [HPRD, NCI-PID, PhosphoSite, RLIMS-P, Reactome, phosphoELM; PMID 19219045, 25971971, 8013650]
MAP3K11: Ser705 [PhosphoSite, REACH, Sparser; PMID 29084209]; Ser758 [PhosphoSite, REACH, Sparser; PMID 29084209]
MAPK3: Thr202 [HPRD, KEA, PhosphoSite, Reactome, SIGNOR, phosphoELM; PMID 17192257, 17389395, 18669648, 18691976, 19651622, 7687743, 8626767, 11971971, 15466214, 15466476, 93330262, 1712480]; Tyr204 [HPRD, KEA, PhosphoSite, Reactome, SIGNOR, phosphoELM; PMID 15580310, 16497976, 17389395, 18669648, 18691976, 18707149, 19651622, 19901323, 20068231, 11971971, 15466476, 16464493, 17081983, 7687743, 7867743, 8626767, 1712480]; Thr207 [PhosphoSite, RLIMS-P, SIGNOR; PMID 19060905, 26823016]
MAPK6: Ser189 [HPRD, PhosphoSite, phosphoELM]
MAPK7: Thr733 [PhosphoSite]
MAPKAPK2: Thr25 [HPRD, PhosphoSite, phosphoELM]; Thr222 [HPRD, PhosphoSite, phosphoELM]; Ser272 [HPRD, PhosphoSite, phosphoELM]; Thr334 [HPRD, PhosphoSite, phosphoELM]
MAPT: Ser46 [HPRD, PhosphoSite]; Thr50 [HPRD, PhosphoSite]; Thr153 [PhosphoSite]; Thr175 [PhosphoSite]; Thr181 [PhosphoSite]; Ser199 [PhosphoSite]; Ser202 [PhosphoSite]; Thr205 [PhosphoSite]; Thr212 [PhosphoSite]; Thr217 [PhosphoSite]; Thr231 [PhosphoSite]; Ser235 [PhosphoSite]; Ser267 [SIGNOR; PMID 10090741]; Ser396 [PhosphoSite]; Ser404 [PhosphoSite]; Ser422 [PhosphoSite]; Thr470 [HPRD, PhosphoSite]; Thr492 [HPRD, PhosphoSite]; Ser534 [HPRD, PhosphoSite]; Ser537 [HPRD, PhosphoSite, phosphoELM]; Thr540 [HPRD, PhosphoSite, phosphoELM]; Thr547 [HPRD, PhosphoSite, phosphoELM]; Thr552 [HPRD, PhosphoSite, phosphoELM]; Thr566 [HPRD, PhosphoSite, phosphoELM]; Ser570 [HPRD, PhosphoSite, phosphoELM]; Ser731 [HPRD, PhosphoSite, phosphoELM]; Ser739 [HPRD, PhosphoSite, phosphoELM]; Ser757 [HPRD, PhosphoSite]
MARCKS: Ser46 [PhosphoSite, REACH; PMID 30225354]
MARS1: Ser209 [PhosphoSite]; Ser825 [PhosphoSite]
MAZ: Thr72 [KEA, PhosphoSite, SIGNOR, phosphoELM; PMID 11809795]; Thr98 [KEA; PMID 11809795]